Organism: Mus musculus
Source: miRTarBase
Content: experimentally tested microRNA to target interactions; genes are those of the organism named

Weak evidence from HITS-CLIP, PMID 21258322 (2):
- Scg2 (secretogranin II)
- Smarca4 (SWI/SNF related, matrix associated, actin dependent regulator of chromatin, subfamily a, member 4)

Weak evidence from HITS-CLIP, PMID 23142080 (7):
Wdr43 Peg3 Ing1 Zfhx4 Bend4 Nppc Dcun1d1

Weak evidence from HITS-CLIP, PMID 23597149 (1):
- Spsb4 (splA/ryanodine receptor domain and SOCS box containing 4)

Weak evidence from HITS-CLIP, PMID 25083871 (17):
Aak1 Ankrd52 Atp10a Caprin1 Efna5 Magea5 Osbpl3 Pcsk5 Plau Rad51d Shisa9 Six4 Slc24a2 Sv2a Tagap1 Zbtb35 Zfp458

microRNA: mmu-miR-543-3p
